An enzyme

## Reaction
  5-bromo-L-tryptophan + O2 = 5-bromoskatole + cyanide + CO2 + H2O2

## Reactions in KEGG
  5-Bromo-L-tryptophan + Oxygen <=> 5-Bromoskatole + Cyanide ion + CO2 + Hydrogen peroxide + H+ (R13634)

## Substrates
  5-bromo-L-tryptophan; O2

## Products
  5-bromoskatole; cyanide; CO2; H2O2

This enzyme is 5-bromoskatole synthase.
EC 1.3.3.18
Class: Oxidoreductases > Acting on the CH-CH group of donors > With oxygen as acceptor
Systematic name: 5-bromo-L-tryptophan:oxygen oxidoreductase (5-bromoskatole forming)
Also called: SktA; skatole synthase

## Comment
  The enzyme, isolated from the cyanobacterium Nostoc punctiforme, requires Fe(II). It is an oxygen-dependent diiron oxidase. The C-2 hydrogen of tryptophan is transferred in the reaction to the methyl group of skatole. The enzyme also acts on L-tryptophan, forming skatole.

## Orthologs
  5-bromoskatole synthase (sktA, K28725)

## History
  EC 1.3.3.18 created 2025

## References
  Adak S et al. Single-Enzyme Conversion of Tryptophan to Skatole and Cyanide Expands the Mechanistic Competence of Diiron Oxidases. J Am Chem Soc 147:6326-6331 (2025) PMID:39939147
